Reaction: GDP-N-acetyl-alpha-D-perosamine (MNXM1093014) + CoA (MNXM727276) = GDP-alpha-D-perosamine (MNXM1093021) + acetyl-CoA (MNXM1104266)
Not balanced or not checked.
Compounds:
- GDP-N-acetyl-alpha-D-perosamine (MNXM1093014; biggM:gdpacper)
- CoA (MNXM727276; chebi:57287), C21H32N7O16P3S, charge -4, SMILES CC(C)(COP(=O)([O-])OP(=O)([O-])OC[C@H]1O[C@@H](N2C=NC3=C2N=CN=C3N)[C@H](O)[C@@H]1OP(=O)([O-])[O-])[C@@H](O)C(=O)NCCC(=O)NCCS
- GDP-alpha-D-perosamine (MNXM1093021; biggM:gdpper)
- acetyl-CoA (MNXM1104266; chebi:57288), C23H34N7O17P3S, charge -4, SMILES CC(=O)SCCNC(=O)CCNC(=O)[C@H](O)C(C)(C)COP(=O)([O-])OP(=O)([O-])OC[C@H]1O[C@@H](N2C=NC3=C2N=CN=C3N)[C@H](O)[C@@H]1OP(=O)([O-])[O-]

The same reaction in each source database:
- BiGG: Coenzyme A + H+ + GDP-N-acetyl-alpha-D-perosamine = Acetyl-CoA + GDP-alpha-D-perosamine

Names: GDP-perosamine N-acetyltransferase

Source identifiers: BiGG GDPPACT
MetaNetX MNXR157553
